Reaction: 5,10-methylenetetrahydropteroyl tri-L-glutamate + glycine + H2O = tetrahydropteroyltri-L-glutamate + L-serine
Mass and charge balanced.

The same reaction in each source database:
- SABIO-RK: L-Serine + Tetrahydropteroyl tri-L-glutamate = H2O + Glycine + 5,10-Methylenetetrahydropteroyl tri-L-glutamate

Names: glycine hydroxymethyltransferase
EC numbers: 2.1.2.1 (glycine hydroxymethyltransferase)
Source identifiers: SABIO-RK 15031
MetaNetX MNXR172816
